MNXR196572: reaction in the MetaNetX namespace

Reaction: (2Z,4Z)-2-hydroxy-5-carboxymuconate-6-semialdehyde (MNXM1369703) + H(+) (MNXM1) = (2Z,4E)-2-hydroxy-6-oxohexa-2,4-dienoate (MNXM1370981) + CO2 (MNXM13)
Mass and charge balanced.
Compounds:
- (2Z,4Z)-2-hydroxy-5-carboxymuconate-6-semialdehyde (MNXM1369703; metacycM:CPD-14966), C7H4O6, charge -2, SMILES O=C/C(=C/C=C(\O)C(=O)[O-])C(=O)[O-]
- H(+) (MNXM1; mnx:PROTON), H, charge 1, SMILES [H+]
- (2Z,4E)-2-hydroxy-6-oxohexa-2,4-dienoate (MNXM1370981; chebi:71198), C6H5O4, charge -1, SMILES O=C/C=C/C=C(\O)C(=O)[O-]
- CO2 (MNXM13; chebi:16526), CO2, charge 0, SMILES O=C=O

The same reaction in each source database:
- MetaCyc RXN-10883: (2Z,4Z)-2-hydroxy-5-carboxymuconate-6-semialdehyde + H+ => (2Z,4E)-2-hydroxy-6-oxohexa-2,4-dienoate + CO2
